Target: EPHB6
Organism: Homo sapiens
Identifier: O15197
Protein name: Ephrin type-B receptor 6

Regulation collected from pathway and interaction resources:
- EFNB1 (Ephrin-B1) activates EPHB6 [CellCall, CellPhoneDB, CellTalkDB, DLRP, Fantom5, HPMR, ICELLNET, Ramilowski2015, STRING, Wang, connectomeDB2020, iTALK; PMID 11713248, 15114347, 24003208, 11114742]
- EFNB2 (Ephrin-B2) acts on EPHB6 [CellCall, CellPhoneDB, CellTalkDB, DLRP, Fantom5, HPRD, ICELLNET, Ramilowski2015, STRING, connectomeDB2020, iTALK; PMID 15114347, 10648835, 24003208, 11114742]
- EFNB3 (Ephrin-B3) acts on EPHB6 [CellCall, CellChatDB, CellPhoneDB, CellTalkDB, DLRP, ICELLNET, LRdb, STRING, connectomeDB2020, iTALK; PMID 15114347, 28589441, 24003208, 11114742]
- AFDN (Afadin) acts on EPHB6 [CellTalkDB, Cellinker, DOMINO, Fantom5, HPRD, PDZBase, Ramilowski2015, SPIKE, connectomeDB2020, iTALK; PMID 9707552]
- EFNA1 (Ephrin-A1) acts on EPHB6 [CellTalkDB, Fantom5, STRING, iTALK; PMID 32196115]
- EFNA3 (Ephrin-A3) acts on EPHB6 [CellTalkDB, Fantom5, STRING, iTALK; PMID 32196115]
- EFNA5 (Ephrin-A5) acts on EPHB6 [CellTalkDB, Fantom5, Ramilowski2015, STRING, connectomeDB2020, iTALK; PMID 15107857]
- EPHB1 (Ephrin type-B receptor 1) acts on EPHB6 [HPRD, PhosphoPoint; PMID 11713248]
- EPHB6 (Ephrin type-B receptor 6) acts on EPHB6 [Kinexus; PMID 10572014]
- Small molecules without a cited paper, each acts on EPHB6: 3081361 [CancerDrugsDB]

Intercellular roles and location: adhesion, cell adhesion, cell surface, extracellular, intracellular, plasma membrane, plasma membrane transmembrane, receptor, secreted, transmembrane